Organism: Latilactobacillus sakei subsp. sakei (strain 23K) (Lactobacillus sakei subsp. sakei)

Member: Fructose-1,6-bisphosphatase class 3, gene fbp (LCA_1778), UniProt Q38UP9, EC 3.1.3.11
  beta-D-fructose 1,6-bisphosphate + H2O = beta-D-fructose 6-phosphate + phosphate [RHEA:11064]
  Cofactors: Mn(2+)
  Evidence for the pathway: by sequence model
Member: Glucose-6-phosphate isomerase, gene pgi (LCA_1179), UniProt Q38WF1, EC 5.3.1.9
  alpha-D-glucose 6-phosphate = beta-D-fructose 6-phosphate [RHEA:11816]
  Location: Cytoplasm
  Evidence for the pathway: by sequence model
Member: Triosephosphate isomerase, gene tpiA (LCA_0606), UniProt Q38Y19, EC 5.3.1.1
  D-glyceraldehyde 3-phosphate = dihydroxyacetone phosphate [RHEA:18585]
  Location: Cytoplasm
  Function: Involved in the gluconeogenesis. Catalyzes stereospecifically the conversion of dihydroxyacetone phosphate (DHAP) to D-glyceraldehyde-3-phosphate (G3P).
  Evidence for the pathway: by sequence model

Pathway: gluconeogenesis (carbohydrate biosynthesis) in Latilactobacillus sakei subsp. sakei (strain 23K) (Lactobacillus sakei subsp. sakei).
